MNXR152523: R08076

Reaction: UDP (MNXM1102128) + H(+) (MNXM1) + dihydrozeatin-O-glucoside (MNXM740846) = UDP-alpha-D-glucose (MNXM1364019) + Dihydrozeatin (MNXM1371433)
Mass and charge balanced.
EC numbers: 2.4.1; 2.4.1.-

The same reaction in each source database:
- MetaCyc RXN-4726: UDP-alpha-D-glucose + dihydrozeatin => H+ + dihydrozeatin-O-glucoside + UDP
- ModelSEED rxn07865 (R08076): UDP-glucose + Dihydrozeatin = UDP + Dihydrozeatin-O-glucoside
- ModelSEED rxn23985 (RXN-4726.c): Dihydrozeatin + UDP-GLUCOSE = UDP + Dihydrozeatin-O-glucoside
- ModelSEED rxn28299 (RXN-4726.n): Dihydrozeatin + UDP-GLUCOSE = UDP + Dihydrozeatin-O-glucoside
- ModelSEED rxn37777 (RXN-4726.n.araexp.CPD-12575): UDP-glucose + Dihydrozeatin = UDP + Dihydrozeatin-O-glucoside
